Relations of Homo sapiens PIP5K1A in Comparative Toxicogenomics Database, through Pathway Commons
Gene-to-gene relations here were derived automatically, often by joining two papers through a shared chemical. They need not mean that one gene acts on the other.

PIP5K1A has its expression controlled by ESR1 [PMID 15223131].
PIP5K1A is affected by 17beta-estradiol [PMID 15223131, 19167446]; 5-azacytidine [PMID 19194470]; Arsenic [PMID 25304211]; FR900359 [PMID 37730182]; Lactic Acid [PMID 30851411]; N(alpha)-methyl-L-tryptophan [PMID 31054353]; Silver [PMID 26014281]; amiodarone [PMID 19774075]; benzo[a]pyrene [PMID 27901495]; bisphenol A [PMID 15223131, 26063408, 30816183, 32528016, 34947998]; bortezomib [PMID 20977926]; caffeine [PMID 35688186]; cobalt dichloride [PMID 19320972, 19376846]; copper(II) sulfate [PMID 19549813]; coumestrol [PMID 19167446]; cyclosporin A [PMID 25562108]; diethylstilbestrol [PMID 36621641]; doxorubicin [PMID 29803840]; ketoconazole [PMID 36621641]; silicon dioxide [PMID 23806026].